An enzyme

## Reaction
* GDP-alpha-D-mannose + N-acetyl-alpha-D-glucosaminyl-diphospho-ditrans,octacis-undecaprenol = GDP + alpha-D-mannosyl-(1->3)-N-acetyl-alpha-D-glucosaminyl-diphospho-ditrans,octacis-undecaprenol

## Reactions in KEGG
* GDP-mannose + N-Acetyl-D-glucosaminyldiphosphoundecaprenol <=> GDP + alpha-D-Mannosyl-(1->3)-N-acetyl-alpha-D-glucosaminyl-diphospho-ditrans,octacis-undecaprenol (R11937)

## Substrates
* GDP-alpha-D-mannose; N-acetyl-alpha-D-glucosaminyl-diphospho-ditrans,octacis-undecaprenol

## Products
* GDP; alpha-D-mannosyl-(1->3)-N-acetyl-alpha-D-glucosaminyl-diphospho-ditrans,octacis-undecaprenol

The enzyme described above: N-acetyl-alpha-D-glucosaminyl-diphospho-ditrans,octacis-undecaprenol 3-alpha-mannosyltransferase
EC 2.4.1.348
Class: Transferases > Glycosyltransferases > Hexosyltransferases
Systematic name: GDP-alpha-D-mannose:N-acetyl-alpha-D-glucosaminyl-diphospho-ditrans,octacis-undecaprenol 3-alpha-mannosyltransferase (configuration-retaining)
Also called: WbdC

## Comment
* The enzyme is involved in the biosynthesis of the linker region of the polymannose O-polysaccharide in the outer leaflet of the membrane of Escherichia coli serotypes O8, O9 and O9a.

## Orthologs
* O-antigen biosynthesis alpha-1,3-mannosyltransferase (wbdC, mtfC, K12995)

## History
* EC 2.4.1.348 created 2017

## References
* Greenfield LK et al. Biosynthesis of the polymannose lipopolysaccharide O-antigens from Escherichia coli serotypes O8 and O9a requires a unique combination of single- and multiple-active site mannosyltransferases. J Biol Chem 287:35078-91 (2012) PMID:22875852
